MNXR179167: Thioredoxin reductase 2, mitochondrial

Reaction: thioredoxin dithiol + NADP(+) = trdox + NADPH
Not balanced or not checked.
Compounds:
- thioredoxin dithiol (MNXM155; chebi:15967)
- NADP(+) (MNXM5; chebi:58349), C21H25N7O17P3, charge -3, SMILES NC(=O)C1=CC=C[N+]([C@@H]2O[C@H](COP(=O)([O-])OP(=O)([O-])OC[C@H]3O[C@@H](N4C=NC5=C4N=CN=C5N)[C@H](OP(=O)([O-])[O-])[C@@H]3O)[C@@H](O)[C@H]2O)=C1
- trdox (MNXM729082; seedM:cpd29682)
- NADPH (MNXM738702; chebi:57783), C21H26N7O17P3, charge -4, SMILES NC(=O)C1=CN([C@@H]2O[C@H](COP(=O)([O-])OP(=O)([O-])OC[C@H]3O[C@@H](N4C=NC5=C4N=CN=C5N)[C@H](OP(=O)([O-])[O-])[C@@H]3O)[C@@H](O)[C@H]2O)C=CC1

The same reaction in each source database:
- ModelSEED rxn30203 (Thioredoxin reductase 2, mitochondrial; TRR2; Thioredoxin reductase 2): NADPH + trdox = NADP + H+ + thioredoxin-dithiol
